A drug

## Properties
* Formula: C10H7Cl2NO
* Exact mass: 226.9905
* Mol weight: 228.07

## Efficacy
* Amebicide, Antiprotozoal

This drug is Chlorquinaldol (INN).
KEGG drug D07208

## Classification
* Anatomical Therapeutic Chemical (ATC) classification > D DERMATOLOGICALS > D08 ANTISEPTICS AND DISINFECTANTS > D08A ANTISEPTICS AND DISINFECTANTS > D08AH Quinoline derivatives > D08AH02 Chlorquinaldol
* Anatomical Therapeutic Chemical (ATC) classification > G GENITO URINARY SYSTEM AND SEX HORMONES > G01 GYNECOLOGICAL ANTIINFECTIVES AND ANTISEPTICS > G01A ANTIINFECTIVES AND ANTISEPTICS, EXCL. COMBINATIONS WITH CORTICOSTEROIDS > G01AC Quinoline derivatives > G01AC03 Chlorquinaldol
* Anatomical Therapeutic Chemical (ATC) classification > P ANTIPARASITIC PRODUCTS, INSECTICIDES AND REPELLENTS > P01 ANTIPROTOZOALS > P01A AGENTS AGAINST AMOEBIASIS AND OTHER PROTOZOAL DISEASES > P01AA Hydroxyquinoline derivatives > P01AA04 Chlorquinaldol
* Anatomical Therapeutic Chemical (ATC) classification > R RESPIRATORY SYSTEM > R02 THROAT PREPARATIONS > R02A THROAT PREPARATIONS > R02AA Antiseptics > R02AA11 Chlorquinaldol
* Antimicrobials > Antiparasitics > Agents against Amebiasis and other antiprotozoals > Hydroxyquinoline derivatives

## Comment
* Quinoline derivative
* ATC code: D08AH02 G01AC03 P01AA04 R02AA11

## Cross-references
* CAS: 72-80-0
* PubChem: 51091546
* ChEBI: 74500
* LigandBox: D07208
* NIKKAJI: J5.254J
